Curated chemical-gene interactions, Comparative Toxicogenomics Database
Organism: organism not stated

Interactions in context:
- the compound binds to and results in decreased activity of AR protein (PMID 24055644)

Compound: Sunscreening Agents (MeSH D013473)
